Pathway figure: Diverse roles of the CIPK gene family in transcription regulation and various biotic and abiotic stresses: A literature review and bibliometric study
Paper: Diverse roles of the CIPK gene family in transcription regulation and various biotic and abiotic stresses: A literature review and bibliometric study. Chen Yang, et al. Front Genet. 2022;13:1041078. PMC9705351, F3

Caption: Role of CIPK-CBL complexes in managing cold stress in Arabidopsis. Many genes are involved in this response. Cold stress is first perceived by COLD1 receptors. The signals activate the secondary Ca2+ messengers. The transient changes produced in a cell due to Ca2+ activation and AtSRC2 produce ROS due to the NADPH oxidase activity of the AtRBOHF. Increased ROS production positively regulates the Ca2+ channels. CBL1-CIPK plays a role by phosphorylating and activating the MAPK cascades. CRLK1 or CRLK2 interacts with calmodulin (CaM) to further activate the MAPK cascade. The MAPK pathway suppresses the breakdown of ICE1 to tolerate stress. Dashed lines: unclear mechanisms; solid lines: induction.
